Pam(3)CSK(4) peptide
Bos taurus, Comparative Toxicogenomics Database, MeSH C508075

Pam(3)CSK(4) peptide results in increased expression of protein:
- CXCL8, IL6 (PMID 21990308)

Effects on cell and tissue processes:
- Pam(3)CSK(4) peptide results in increased positive regulation of reactive oxygen species biosynthetic process, in Macrophages, Cell Line (PMID 26394380)
- Penicillic Acid inhibits the reaction [Pam(3)CSK(4) peptide results in increased positive regulation of reactive oxygen species biosynthetic process], in Macrophages, Cell Line (PMID 26394380)
